Relations of Homo sapiens IDO1 in Recon X, through Pathway Commons
The pairs below are inferred automatically from reactions and complexes. Any citations are for those, not for the pair itself.

IDO1 catalyses a step that follows the step catalysed by ASMT [PMID 4814344, 8397829]; BCKDHB [PMID 10564724]; SLC22A1 [PMID 1061163, 12883891]; SLC22A2 [PMID 1061163, 12883891]; SLC6A4 [PMID 1061163, 12719981]; TMEM91 [PMID 10564724]; TPH1 [PMID 10564724, 10727395, 12379098]; TPH2 [PMID 10564724, 10727395, 12379098].
IDO1 controls consumption of 5-hydroxy-L-tryptophan [PMID 10564724]; melatonin [PMID 4814344]; serotonin(1+) [PMID 1061163].
IDO1 controls production of 5-hydroxy-N-formylkynurenine [PMID 10564724]; N-gamma-Acetyl-N-2-Formyl-5-Methoxykynurenamine [PMID 4814344]; formyl-5-hydroxykynurenamine [PMID 1061163].